Pathway figure: The diverse functions of GAPDH: views from different subcellular compartments
Paper: The diverse functions of GAPDH: views from different subcellular compartments. Carlos Tristan, et al. Cell Signal. ;23(2):317-323. PMC3084531, F1

Caption: Glycolytic enzyme, GAPDH, catalyzes the conversion of glyceraldehyde-3-phosphate (G3P) into 1,3-biphosphoglycerate (1,3-BPG). GAPDH can undergo different posttranslational modifications, which may determine some of its non-glycolytic functions. Under conditions of cellular oxidative stress, GAPDH can undergo reversible S-thiolation (-SSG), a mechanism to protect the glycolytic enzyme from irreversible oxidative inactivation and consequently redirecting the metabolic flux from glycolysis to the pentose phosphate pathway to maintain an optimal NADPH/NADP+ ratio. GAPDH contributes to local NADH+ and may regulate IP3R-mediated Ca2+signaling. Nitric oxide stress also leads to reversible S-nitrosylation (−SNO) of cystine-150 of GAPDH that facilitates its binding to Siah, and results in translocation of the complex to the nucleus and irreversible sulphonation (−SO3H) of GAPDH. This cascade mediates cell death/dysfunction in a gain-of-toxic manner. S- Nitrosylation of GOSPEL augments binding of GOSPEL with GAPDH, competing with binding of GAPDH with Siah, which is a cytoprotective mechanism against GAPDH-Siah cascade. Exposure to oxidants can induce an irreversible oxidation of cysteine residues that favor intermolecular disulfide bonds and the subsequent formation of cytosolic aggregates of GAPDH. This insoluble protein may ultimately promote cellular dysfunction and cell death.
